Nkx3-2 (MGI:MGI:108015)
Organism: Mus musculus
Type: Gene Ontology causal activity model

Annotated activities:
- Nkx3-2 acts causally upstream of or within embryonic skeletal system development (results in development of basioccipital cartilage condensation) [mutant phenotype: PMID 10449756]
- Nkx3-2 acts causally upstream of or within intestinal epithelial cell development (occurs in intestine) [genetic interaction: PMID 21307095]
- Nkx3-2 acts causally upstream of or within middle ear morphogenesis [mutant phenotype: PMID 14973294]
- Nkx3-2 acts causally upstream of or within embryonic skeletal system development (results in development of basisphenoid cartilage condensation) [mutant phenotype: PMID 10449756]
- Nkx3-2 acts causally upstream of or within spleen development (results in development of spleen) [mutant phenotype: PMID 19208343]
- Nkx3-2 acts causally upstream of or within embryonic skeletal system development (results in development of cervical vertebra) [mutant phenotype: PMID 10449756]
- Nkx3-2 acts causally upstream of or within skeletal system development (results in development of axial skeleton) [mutant phenotype: PMID 11523821]
- Nkx3-2 acts causally upstream of or within skeletal system morphogenesis [mutant phenotype: PMID 10572046]
- Nkx3-2 acts causally upstream of or within animal organ formation (results in formation of anatomical entity spleen primordium) [mutant phenotype: PMID 10449756]
- Nkx3-2 acts causally upstream of or within animal organ development (results in development of pyloric antrum) [mutant phenotype: PMID 19208343]
- Nkx3-2 acts causally upstream of or within spleen development (results in development of spleen primordium) [mutant phenotype: PMID 10449756, PMID 15329346]
- Nkx3-2 acts causally upstream of or within determination of left/right symmetry [mutant phenotype: PMID 15329346]
- Nkx3-2 acts causally upstream of or within negative regulation of apoptotic process [mutant phenotype: PMID 10572046]
- Nkx3-2 acts causally upstream of or within digestive system development (results in development of pyloric antrum) [mutant phenotype: PMID 19208343]
- Nkx3-2 acts causally upstream of or within pancreas development (results in development of pancreas primordium dorsal bud) [mutant phenotype: PMID 15329346]
- Nkx3-2 acts causally upstream of or within embryonic skeletal system development [mutant phenotype: PMID 10572046]
- Nkx3-2 acts causally upstream of or within spleen development [mutant phenotype: PMID 10572046]
- Nkx3-2 acts causally upstream of or within embryonic skeletal system development (results in development of thoracic vertebral cartilage condensation) [mutant phenotype: PMID 10449756]